DNAJB3P (DnaJ (Hsp40) homolog, subfamily B, member 3)
Signalling relations curated in SPIKE. Organism: Homo sapiens.

- Interacts with: EWSR1 (Y2H) [PMID 16189514]